Glycogen
Danio rerio, Comparative Toxicogenomics Database, MeSH D006003

Effects on cell and tissue processes:
- [bisphenol A affects glycogen metabolic process] which results in decreased abundance of Glycogen, in Testis (PMID 34775058)
- [bisphenol AF results in increased glycogen metabolic process] which results in decreased abundance of Glycogen, in Muscles (PMID 34715482)
- [bisphenol AF results in increased glycogen metabolic process] which results in increased abundance of Glycogen, in Liver (PMID 34715482)
- [mefentrifluconazole affects glycogen metabolic process] which affects the abundance of Glycogen, in Liver (PMID 34999168)
